tRNA-uridine 2-thiolation (yeast mitochondria)

Organisms with evidence: Homo sapiens, Thermus thermophilus, Escherichia coli str. K-12 substr. MG1655, Bacillus subtilis subsp. subtilis str. 168, Saccharomyces cerevisiae S288C
Source: MetaCyc

Identifier: PWY-7891
Pathway class: Nucleic Acid Processing
Expected taxonomic range: Fungi

Steps:
1. L-cysteine + an [L-cysteine desulfurase]-L-cysteine => L-alanine + an [L-cysteine desulfurase]-S-sulfanyl-L-cysteine (EC 2.8.1.7; RXN0-308)
   enzyme: cysteine desulfurase [Homo sapiens], encoded by NFS1 (HUSSY-08)
   enzyme: cysteine desulfurase [Thermus thermophilus], encoded by iscS (Q72LH2); cofactors: pyridoxal 5'-phosphate
   enzyme: L-cysteine:[protein cysteine] sulfurtransferase [Escherichia coli], encoded by iscS (b2530); cofactors: pyridoxal 5'-phosphate; located in cytosol
   enzyme: cysteine desulfurase [Bacillus subtilis], encoded by iscS (BSU29590)
2. an [L-cysteine desulfurase]-S-sulfanyl-L-cysteine + a [3-mercaptopyruvate sulfurtransferase]-L-cysteine => an [L-cysteine desulfurase]-L-cysteine + a [3-mercaptopyruvate sulfurtransferase]-S-sulfanyl-L-cysteine (EC 2.8.1.-; RXN-18705)
   enzyme: cysteine desulfurase:TUM1 sulfurtransferase [Homo sapiens], encoded by MPST (P25325); located in mitochondrial lumen
   enzyme: cysteine desulfurase:TUM1 sulfurtransferase [Saccharomyces cerevisiae], encoded by TUM1 (YOR251C); located in mitochondrion, cytoplasm
3. a uridine34 in tRNA + GTP + a 5,10-methylenetetrahydrofolate + glycine + H2O + an oxidized unknown electron carrier => a 5-carboxymethylaminomethyluridine34 in tRNA + GDP + phosphate + a 7,8-dihydrofolate + 2 H+ + a reduced unknown electron carrier (RXN0-7068)
   enzyme: 5-carboxymethylaminomethyluridineuridine-[tRNA] synthase [Saccharomyces cerevisiae], encoded by MSS1 (YMR023C) + MTO1 (YGL236C)
   enzyme: 5-carboxymethylaminomethyluridine-tRNA synthase [Escherichia coli], encoded by mnmE (b3706) + mnmG (b3741); cofactors: FAD; located in inner membrane (sensu Gram-negative Bacteria), cytosol
4. a [3-mercaptopyruvate sulfurtransferase]-S-sulfanyl-L-cysteine + a 5-carboxymethylaminomethyluridine34 in tRNA + ATP + a reduced unknown electron carrier => a 5-carboxymethylaminomethyl-2-thiouridine34 in tRNA + a [3-mercaptopyruvate sulfurtransferase]-L-cysteine + AMP + diphosphate + an oxidized unknown electron carrier + H+ (EC 2.8.1.-; RXN-18706)
   enzyme: tRNA-5-carboxymethylaminomethyluridine 2-sulfurtransferase [Saccharomyces cerevisiae], encoded by SLM3 (YDL033C)
   follows step 2

Genes (9): NFS1, iscS, MPST, TUM1, MSS1, MTO1, mnmE, mnmG, SLM3
